Manidipine Action Pathway (SMP0126330, PW127923)

Organism: Homo sapiens
Category: Metabolite Pathway / Drug Action

Proteins:
Myosin light chain kinase, smooth muscle (MYLK, Q15746); Voltage-dependent L-type calcium channel subunit beta-1 (CACNB1, Q02641); Voltage-dependent L-type calcium channel subunit alpha-1C (CACNA1C, Q13936); Voltage-dependent T-type calcium channel subunit alpha-1H (CACNA1H, O95180); Voltage-dependent T-type calcium channel subunit alpha-1G (CACNA1G, O43497); Myosin light chain 3 (MYL3, P08590); Inositol 1,4,5-trisphosphate receptor type 1 (ITPR1, Q14643); Voltage-dependent calcium channel subunit alpha-2/delta-1 (CACNA2D1, P54289); Calmodulin; Kinase

Genes in the diagram:
PPP1CB, CALM1

Compounds and other labels in the diagram:
Activation; Calcium; Inhibition; Magnesium; Manganese; Protein

Description:
Manidipine is a dihydropyridine calcium channel blocker used to treat hypertension. It is used clinically as an antihypertensive. It is selective for vasculature and does not produce effects on the heart at clinically relevant dosages. Contraction of vascular smooth muscle is stimulated by Gq coupled receptors which produce calcium release from the sarcoplasmic reticulum. This is followed by opening of voltage dependent calcium channels and an influx of calcium into the cell ultimately producing contraction. Manidipine binds to and dissociates slowly from L- and T-type voltage dependent calcium channels on smooth muscle cells, blocking the entrance of extracellular calcium into the cell and preventing this contraction. This produces vasodilation which decreases blood pressure. Manidipine produces renal vasodilation and an increase in natriuresis. This likely contributes to the antihypertensive effect by reducing blood volume. Possible side effects of using manidipine may include dizziness, flushing, headache, and hypotension.

References:
PMID 29126136, PMID 11693466, PMID 15329044, PMID 3417683, PMID 3357795, PMID 2789520, PMID 10198165, PMID 8575746, PMID 9160829, PMID 6385987, PMID 7925473, PMID 12508121, PMID 2843813